UMP biosynthesis

Organism: Homo sapiens
Source: HumanCyc 17.1

Identifier: PWY-5686
Synonyms: de novo biosynthesis of uridine-5'-phosphate; de novo biosynthesis of uridine-5'-monophosphate; uridine-5'-phosphate biosynthesis
Pathway class: UMP Biosynthesis
Evidence: computational, experimental

Summary:
General Background Pyrimidine and purine nucleoside triphosphates are the activated precursors of DNA and RNA. The pyrimidine deoxyribonucleoside triphosphates dCTP and dTTP are incorporated into DNA while the ribonucleoside triphosphates CTP and UTP are incorporated into RNA. In addition, their diphosphates form activated derivatives of other molecules, such as UDP-D-glucose, CMP-3-deoxy-β-D-manno-octulosonate and dTDP-α-D-fucopyranose, for use in biosynthesis of polysaccharides, glycoproteins and phospholipids [PMID 9576794, 12369616, 16024685, 16669783]. In addition to de novo biosynthesis, salvage pathways reutilize exogenous free bases and nucleosides and some of the resulting pyrimidine nucleotides can enter the de novo biosynthesis pathways (see pyrimidine ribonucleosides salvage I, pyrimidine nucleobases salvage I and pyrimidine deoxyribonucleosides salvage). The de novo biosynthetic pathways consume relatively large amounts of high energy phosphate and reducing power, and thus organisms prefer to use salvage pathways when possible. However, the de novo biosynthetic pathways are necessary when exogenous precursors are limiting. In order to conserve resources, the de novo pathways are regulated both by allosteric enzymes and at the gene expression level. These essential, evolutionarily conserved biosynthetic and salvage pathways are found in both prokaryotes and eukaryotes. The pyrimidine nucleotide de novo biosynthetic pathway derives in part from the central metabolic precursors oxaloacetate and D-ribose 5-phosphate. L-aspartate, a precursor of pyrimidine ribonucleotides, is derived from oxaloacetate, which is generated in the TCA cycle. About This Pathway The de novo pyrimidine nucleotide biosynthetic pathway converts hydrogen carbonate, L-glutamine, L-aspartate and 5-phospho-α-D-ribose 1-diphosphate (PRPP) to UMP (uridine 5'-monophosphate), a pyrimidine nucleotide that can be subsequently converted to all other pyrimidine nucleotides (see UTP and CTP de novo biosynthesis). The first enzyme, carbamoyl phosphate synthetase, forms carbamoyl phosphate which is not only an intermediate of pyrimidine synthesis but also a precursor for the synthesis of amino acids such as L-arginine, L-citrulline and L-canavanine. The next step, catalyzed by aspartate carbamoyltransferase, is the condensation of carbamoyl phosphate with L-aspartate forming N-carbamoyl-L-aspartate [PMID 8041358], which is cyclized to (S)-dihydroorotate, the first intermediate that contains a pyrimidine ring. (S)-dihydroorotate is oxidized to orotate by DIHYDROOROTOX-ENZRXN. The final two steps, the condensation of orotate with PRPP forming orotidine 5'-phosphate (OMP) followed by the decarboylation of OMP to UMP, are carried out by the enzymes orotate phosphoribosyltransferase and orotidine-5'-phosphate decarboxylase. The last step is considered the rate-limiting step of the overall de novo biosynthesis of pyrimidine nucleotides [PMID 7579161]. In plants, the two initial enzymatic reactions of this pathway occur in the plastids, while all of the remaining reactions occur in the cytosol and mitochondria [PMID 22474184]. This implies that N-carbamoyl-L-aspartate must be exported from the plastids. A plastidic nucleobase transporter specific for uracil (a precursor for pyrimidine salvage pathways) has been reported [PMID 22474184]. Since the reaction catalyzed by dihydroorotate dehydrogenase occurs in the mitochondria, transporters for both (S)-dihydroorotate and orotate must exist, although they have not been identified yet. The de novo biosynthesis of pyrimidine nucleotides appears to be one of the most ancient biochemical pathways as it is evolutionary conserved in all species. Although the enzymatic steps in this pathway are conserved throughout all organisms, some differences in the enzymes do exist. For example, in plants and bacteria the three steps leading from carbamoyl phosphate to orotate are catalyzed by three different proteins, while in mammals they are catalyzed by the single multifunctional CAD protein [PMID 8619816]. The last two steps of the pathway are carried out by a bi-functional enzyme (UMP synthase) in plants and animals [PMID 2876681, 7579161, 9878395] whereas bacteria express two separate proteins for that purpose.

Reactions in order:
1. H2O + bicarbonate + L-glutamine + 2 ATP => 2 ADP + 2 H+ + L-glutamate + phosphate + carbamoyl-phosphate (EC 6.3.5.5; CARBPSYN-RXN)
   enzyme: glutamine-dependent carbamoyl-phosphate synthase, encoded by CAD; evidence: experimental, PMID 19472. Note: The de novo synthesis of pyrimidine nucleotides is required for mammalian cells to proliferate. The CAD gene encodes a trifunctional protein which is associated with the enzymatic activities of the first 3 enzymes in the 6-step pathway of pyrimidine biosynthesis: carbamoylphosphate synthetase (CPS II), aspartate transcarbamoylase, and dihydroorotase. The mammalian CAD protein has been purified from hamster [PMID 19472]. The human gene was mapped, cloned and sequenced [PMID 2565865, 1979741, 8619816]. The oligomerization of the CAD molecules is assumed to be trimeric, determined by the ATCase domain. A dimeric association of the DHOase regions is responsible for the association of CAD to form larger oligomers, such as hexamers [PMID 7628474]. This protein is regulated by the mitogen-activated protein kinase (MAPK) cascade, which indicates a direct link between activation of the MAPK cascade and de novo biosynthesis of pyrimidine nucleotides [PMID 11125071].
2. L-aspartate + carbamoyl-phosphate => N-carbamoyl-L-aspartate + H+ + phosphate (EC 2.1.3.2; ASPCARBTRANS-RXN)
   enzyme: aspartate carbamoyltransferase, encoded by CAD; evidence: experimental, PMID 19472. Note: The de novo synthesis of pyrimidine nucleotides is required for mammalian cells to proliferate. The CAD gene encodes a trifunctional protein which is associated with the enzymatic activities of the first 3 enzymes in the 6-step pathway of pyrimidine biosynthesis: carbamoylphosphate synthetase (CPS II), aspartate transcarbamoylase, and dihydroorotase. The mammalian CAD protein has been purified from hamster [PMID 19472]. The human gene was mapped, cloned and sequenced [PMID 2565865, 1979741, 8619816]. The oligomerization of the CAD molecules is assumed to be trimeric, determined by the ATCase domain. A dimeric association of the DHOase regions is responsible for the association of CAD to form larger oligomers, such as hexamers [PMID 7628474]. This protein is regulated by the mitogen-activated protein kinase (MAPK) cascade, which indicates a direct link between activation of the MAPK cascade and de novo biosynthesis of pyrimidine nucleotides [PMID 11125071].
3. N-carbamoyl-L-aspartate + H+ => H2O + (S)-dihydroorotate (EC 3.5.2.3; DIHYDROOROT-RXN)
   enzyme: dihydroorotase, encoded by CAD; evidence: experimental, PMID 7628474. Note: The de novo synthesis of pyrimidine nucleotides is required for mammalian cells to proliferate. The CAD gene encodes a trifunctional protein which is associated with the enzymatic activities of the first 3 enzymes in the 6-step pathway of pyrimidine biosynthesis: carbamoylphosphate synthetase (CPS II), aspartate transcarbamoylase, and dihydroorotase. The mammalian CAD protein has been purified from hamster [PMID 19472]. The human gene was mapped, cloned and sequenced [PMID 2565865, 1979741, 8619816]. The oligomerization of the CAD molecules is assumed to be trimeric, determined by the ATCase domain. A dimeric association of the DHOase regions is responsible for the association of CAD to form larger oligomers, such as hexamers [PMID 7628474]. This protein is regulated by the mitogen-activated protein kinase (MAPK) cascade, which indicates a direct link between activation of the MAPK cascade and de novo biosynthesis of pyrimidine nucleotides [PMID 11125071].
4. (S)-dihydroorotate + an ubiquinone => an ubiquinol + orotate (EC 1.3.5.2; RXN0-6491)
   no enzyme is linked to this step in the database
5. 5-phospho-α-D-ribose 1-diphosphate + orotate => diphosphate + orotidine-5'-phosphate (EC 2.4.2.10; OROPRIBTRANS-RXN)
   enzyme: Orotidine 5'-phosphate decarboxylase, encoded by UMPS
6. orotidine-5'-phosphate + H+ => UMP + CO2 (EC 4.1.1.23; OROTPDECARB-RXN)
   enzyme: Orotidine 5'-phosphate decarboxylase, encoded by UMPS; evidence: PMID 6574608, 6893554, 9042911, 3279416, 2767686. Note: Bifunctional uridine monophosphate (UMP) synthetase; orotate phosphoribosyltransferase and orotidine monophosphate decarboxylase activities; required for de novo pyrimidine biosynthesis [PMID 11125071]

Genes (3): CAD, UMPS, DHODH
